Organisms with evidence: Agrobacterium tumefaciens, Clostridium sporogenes
Source: MetaCyc

Reactions in order:
1. L-ornithine => L-proline + ammonium (EC 4.3.1.12)
   enzyme: ornithine cyclodeaminase [Agrobacterium tumefaciens], encoded by arcB (Atu6016); cofactors: NAD+; activated by L-arginine; located in cytosol
   enzyme: ornithine cyclodeaminase [Clostridium sporogenes], encoded by arcB (J7SH14); cofactors: NAD+; inhibited by oxygen, iodoacetate

Genes (1): arcB

This is the pathway L-ornithine degradation I (L-proline biosynthesis)

Identifier: ORN-AMINOPENTANOATE-CAT-PWY
Pathway class: Other Amino Acid Degradation; L-proline Biosynthesis
Expected taxonomic range: Bacteria
